Dlx5 (distal-less homeobox 5)
Mus musculus, TRRUST v2

Content: regulatory links found by sentence-based text mining and checked by hand

Activated targets (6):
- Alpl (alkaline phosphatase, liver/bone/kidney): PMID 15383550
- Ibsp (integrin binding sialoprotein): PMID 16000302
- Myc (Myc proto-oncogene, bHLH transcription factor): PMID 19497851
- Runx2 (runt related transcription factor 2): PMID 16115867, 17060321, 21187071, 12815054, 24355298
- Sp7 (Sp7 transcription factor 7): PMID 18056716
- Wnt5a (WNT family member 5A): PMID 21325536

Targets, direction not stated (3):
- Igfbp3 (insulin-like growth factor binding protein 3): PMID 17278996
- Dspp (dentin sialophosphoprotein): PMID 20843790
- Gbx2 (gastrulation brain homeobox 2): PMID 18697905
